MNXR173478: R06186

Reaction: Amylose = Dextrin
Not balanced or not checked.
Compounds:
- Amylose (MNXM727744; seedM:cpd11735), C6H10O5*2, charge 0, SMILES [*]O[C@H]1O[C@H](CO)[C@@H]([*])[C@H](O)[C@H]1O
- Dextrin (MNXM737240; seedM:cpd11594)
EC numbers: 2.4.1.18 (1,4-alpha-glucan branching enzyme)

The same reaction in each source database:
- ModelSEED rxn15595 (R06186): Amylose = Dextrin
